MNXR158189: Metabolism (Formation/Degradation) of HisCysCys

Reaction: L-histidine (MNXM1107769) + 2 L-cysteine (MNXM738068) = Histidyl-Cystyl-Cysteine (MNXM744737) + 2 H2O (WATER)
Mass and charge balanced.
Compounds:
- L-histidine (MNXM1107769; chebi:57595), C6H9N3O2, charge 0, SMILES [NH3+][C@@H](CC1=CNC=N1)C(=O)[O-]
- L-cysteine (MNXM738068; chebi:35235), C3H7NO2S, charge 0, SMILES [NH3+][C@@H](CS)C(=O)[O-]
- Histidyl-Cystyl-Cysteine (MNXM744737; biggM:hiscyscys), C12H19N5O4S2, charge 0, SMILES N[C@H](CC1=CNC=N1)C(=O)N[C@@H](CS)C(=O)N[C@H](CS)C(=O)O
- H2O (WATER; mnx:WATER), H2O, charge 0, SMILES [H]O[H]

The same reaction in each source database:
- BiGG HISCYSCYSr (Metabolism (Formation/Degradation) of HisCysCys): 2 L-Cysteine + L-Histidine = 2 H2O H2O + Histidyl-Cystyl-Cysteine
- VMH HISCYSCYSr: 2 Water + Histidyl-Cystyl-Cysteine => 2 L-cysteine + L-histidine
